The Wntless Protein (Wls) Family (TC 8.A.56)
============================================

Transporter Classification Database family. Class 8: Accessory Factors Involved in Transport; subclass 8.A: Auxiliary transport proteins. 12 transport systems.

8.A.56.1.1  Wntless, Evenness interrupted or Sprinter (Wls; Evi; Srt) protein of 594 aas and 9 TMSs (Bartscherer et al. 2006). Wls directs wg and wnt secretion (Franch-Marro et al. 2008; Hausmann et al. 2007). Wls forms a complex with Procupine (PORCN), and the two proteins have dissimilar functions in the overall secretion process with Wls being the only one of these proteins to function directly in sercetion (Galli et al. 2016).
Example: Wls of Drosophila melanogaster (Fruit fly) [Animals]
Protein: wls (Q95ST2) - Protein wntless - Drosophila melanogaster (Fruit fly) - 9 TMS - Cell junction / Multi-pass membrane protein

8.A.56.1.2  Wntless (Wls) protein of 541 aas and 8 TMSs in a 1 + 7 TMS arrangement. Regulates Wnt protein sorting and secretion in a feedback regulatory mechanism. This reciprocal interaction plays a key role in the regulation of expression, subcellular location, binding and organelle-specific association of Wnt proteins (Xiao et al. 2015).
Example: Wls of Homo sapiens [Animals]
Protein: WLS (Q5T9L3) - Protein wntless homolog - Homo sapiens (Human) - 8 TMS - Golgi apparatus membrane / Multi-pass membrane protein

8.A.56.1.3  Uncharacterized protein of 538 aas and 9 probable TMSs in a 1 + 8 arrangement.
Example: UP of Aethina tumida (small hive beetle)
Protein: XP_019865171.1 - PREDICTED: LOW QUALITY PROTEIN: transmembrane protein 181 - Aethina tumida - 9 TMS

8.A.56.1.4  Uncharacterized putative Wnt-binding factor required for Wnt secretion; pfam06664, of 534 aas and up to 11 TMSs.
Example: UP of Nilaparvata lugens
Protein: XP_022200065.1 - transmembrane protein 181 - Nilaparvata lugens - 11 TMS

8.A.56.1.5  TMEM181 of 612 aas and 8 TMSs in a 1 + 7 TMS arrangement. It mediates the action of cytolethal distending toxins (CDT), which are secreted by many pathogenic bacteria. Expression levels of TMEM181 are rate-limiting for intoxication (Carette et al. 2009).
Example: TMEM181 of Homo sapiens
Protein: TMEM181 (Q9P2C4) - Transmembrane protein 181 - Homo sapiens (Human) - 8 TMS - Membrane / Multi-pass membrane protein

8.A.56.1.6  Rhodopsin-1, isoform A, light sensor of 547 aas and 8 TMSs in a 1 + 7 TMS arrangement (Gaspar et al. 2023).
Example: Rhodopsin-1 of Drosophila melanogaster
Substrates: protein
Protein: CG13409 (Q9VD53) - FI19816p1 - Drosophila melanogaster (Fruit fly) - 8 TMS - Membrane / Multi-pass membrane protein

8.A.56.2.1  Uncharacterized protein of 181 aas and 4 TMSs in a 2 + 2 arrangement.
Example: UP of Lactobacillus oris
Protein: E3C733 - Uncharacterized protein - Lactobacillus oris PB013-T2-3 - 4 TMS

8.A.56.2.2  Uncharacterized protein of 177 aas and 4 TMSs in a 2 + 2 arrangement.
Example: UP of Enterococcus saccharolyticus
Protein: G5IP47 - Uncharacterized protein - Enterococcus saccharolyticus 30_1 - 4 TMS

8.A.56.2.3  Uncharacterized DUF3278 domain-containing protein of 169 aas and 4 TMSs in a 2 + 2 arrangement.
Example: UP of Vagococcus fluviali
Protein: WP_086951712.1 - DUF3278 domain-containing protein - Vagococcus fluvialis - 4 TMS

8.A.56.3.1  Uncharacterized molecular chaperone-like protein, GroL, of 616 aas with 4 or 5 C-terminal TMSs. If 4, they may be present in a 2 + 2 TMS arrangement like members of TC subfamily 8.A.56.2.
Example: GroL of Pseudomonas syringae
Protein: WP_104652824.1 - molecular chaperone DnaJ - Pseudomonas syringae - 4 TMS

8.A.56.3.2  RDD family domain-containing protein of 396 aas and 4 possible TMSs in a 2 + 2 TMS arrangement.
Example: RDD domain protein of Alcanivorax sp. MD8A
Protein: PNE03953.1 - RDD family domain-containing protein - Alcanivorax sp. MD8A - 4 TMS

8.A.56.3.3  J domain-containing protein of 426 aas and 2 C-terminal TMSs.
Example: J domain protein of Bacillus cereus
Protein: WP_000029669.1 - MULTISPECIES: J domain-containing protein - Bacillus cereus group - 2 TMS